MNXR190519: Acetate-CoA ligase (AMP-forming)

Reaction: propanoate (MNXM1094052) + ATP (MNXM3) + CoA (MNXM727276) = diphosphate (MNXM11) + propanoyl-CoA (MNXM1364266) + AMP (MNXM728294)
Mass and charge balanced.
EC numbers: 6.2.1.1 (acetate--CoA ligase); 6.2.1.17 (propionate--CoA ligase)

The same reaction in each source database:
- BiGG ACCOALm (Acetate-CoA ligase (AMP-forming)): AMP C10H12N5O7P + Propanoyl-CoA + Diphosphate = ATP C10H12N5O13P3 + Coenzyme A + Propionate (n-C3:0)
- BiGG ACS2 (Acetyl-CoA synthase (propionate)): AMP C10H12N5O7P + Propanoyl-CoA + Diphosphate = ATP C10H12N5O13P3 + Coenzyme A + Propionate (n-C3:0)
- BiGG PPACOALh (Propanoate:CoA ligase (AMP-forming), chloroplast): AMP C10H12N5O7P + H+ + Propanoyl-CoA + Diphosphate = ATP C10H12N5O13P3 + Coenzyme A + Propionate (n-C3:0)
- BiGG PPACOALm (Propanoate:CoA ligase (AMP-forming), mitochondria): AMP C10H12N5O7P + H+ + Propanoyl-CoA + Diphosphate = ATP C10H12N5O13P3 + Coenzyme A + Propionate (n-C3:0)
- KEGG R00925 (propanoate:CoA ligase (AMP-forming)): ATP + Propanoate + CoA <=> AMP + Diphosphate + Propanoyl-CoA
- MetaCyc PROPIONATE--COA-LIGASE-RXN: coenzyme A + propanoate + ATP => propanoyl-CoA + diphosphate + AMP
- Rhea 20373: propanoate + ATP + CoA = propanoyl-CoA + AMP + diphosphate
- SABIO-RK 1245: ATP + Coenzyme A + Propanoate = Diphosphate + AMP + Propanoyl-CoA
- ModelSEED rxn00674 (Propanoate:CoA ligase (AMP-forming); Propionate--CoA ligase; Propionyl-CoA synthetase; R00925; acetyl-CoA synthase (propionate); propanoate:CoA ligase (AMP-forming); propionate--coa ligase; propionate-CoA ligase; propionyl-CoA synthetase): ATP + CoA + Propionate = PPi + AMP + H+ + Propionyl-CoA
- ModelSEED rxn28088 (Propionyl-CoA synthetase; PROPIONATE--COA-LIGASE-RXN.d; Propanoate:CoA ligase (AMP-forming); Propionate--CoA ligase; acetyl-CoA synthase (propionate); propanoate:CoA ligase (AMP-forming); propionate--coa ligase; propionate-CoA ligase; propionyl-CoA synthetase): ATP + CoA + Propionate = PPi + AMP + H+ + Propionyl-CoA
- ModelSEED rxn28089 (Propionate--CoA ligase; PROPIONATE--COA-LIGASE-RXN.m; Propanoate:CoA ligase (AMP-forming); Propionyl-CoA synthetase; acetyl-CoA synthase (propionate); propanoate:CoA ligase (AMP-forming); propionate--coa ligase; propionate-CoA ligase; propionyl-CoA synthetase): ATP + CoA + Propionate = PPi + AMP + H+ + Propionyl-CoA
- VMH ACCOALm: Coenzyme A + ATP + Propionate => Propanoyl-CoA + AMP + Diphosphate
- VMH ACS2: ATP + Coenzyme A + Propionate => AMP + Diphosphate + Propanoyl-CoA
